Pathway: lipid IV(A) biosynthesis
Organism: Pseudomonas fluorescens (strain ATCC BAA-477 / NRRL B-23932 / Pf-5)

Class: Glycolipid biosynthesis

Sub-pathway: lipid IV(A) from (3R)-3-hydroxytetradecanoyl-[acyl-carrier-protein] and UDP-N-acetyl-alpha-D-glucosamine
Step 1 of 6: Acyl-[acyl-carrier-protein]--UDP-N-acetylglucosamine O-acyltransferase, gene lpxA (PFL_1188), UniProt Q4KHG4, EC 2.3.1.129
  a (3R)-hydroxyacyl-[ACP] + UDP-N-acetyl-alpha-D-glucosamine = a UDP-3-O-[(3R)-3-hydroxyacyl]-N-acetyl-alpha-D-glucosamine + holo-[ACP] [RHEA:67812]
  Location: Cytoplasm
  Evidence for the pathway: by sequence model
Step 2 of 6: UDP-3-O-acyl-N-acetylglucosamine deacetylase, gene lpxC (PFL_5055), UniProt Q4K6J9, EC 3.5.1.108
  a UDP-3-O-[(3R)-3-hydroxyacyl]-N-acetyl-alpha-D-glucosamine + H2O = a UDP-3-O-[(3R)-3-hydroxyacyl]-alpha-D-glucosamine + acetate [RHEA:67816]
  Cofactors: Zn(2+)
  Evidence for the pathway: by sequence model
Step 4 of 6: UDP-2,3-diacylglucosamine hydrolase, gene lpxH (PFL_3915), UniProt Q4K9R8, EC 3.6.1.54
  UDP-2-N,3-O-bis[(3R)-3-hydroxytetradecanoyl]-alpha-D-glucosamine + H2O = 2-N,3-O-bis[(3R)-3-hydroxytetradecanoyl]-alpha-D-glucosaminyl 1-phosphate + UMP + 2 H(+) [RHEA:25213]
  Cofactors: Mn(2+)
  Location: Cell inner membrane; Peripheral membrane protein; Cytoplasmic side
  Evidence for the pathway: by sequence model
Step 6 of 6: Tetraacyldisaccharide 4'-kinase, gene lpxK (PFL_1778), UniProt Q4KFT5, EC 2.7.1.130
  a lipid A disaccharide + ATP = a lipid IVA + ADP + H(+) [RHEA:67840]
  Evidence for the pathway: by sequence model
